Organism: Chromobacterium violaceum (strain ATCC 12472 / DSM 30191 / JCM 1249 / CCUG 213 / NBRC 12614 / NCIMB 9131 / NCTC 9757 / MK)

Member: 3-demethoxyubiquinol 3-hydroxylase, gene coq7 (CV_3371), UniProt Q7NSP9, EC 1.14.99.60
  a 5-methoxy-2-methyl-3-(all-trans-polyprenyl)benzene-1,4-diol + AH2 + O2 = a 3-demethylubiquinol + A + H2O [RHEA:50908]
  Cofactors: Fe cation
  Location: Cell membrane; Peripheral membrane protein
  Function: Catalyzes the hydroxylation of 2-nonaprenyl-3-methyl-6-methoxy-1,4-benzoquinol during ubiquinone biosynthesis.
  Evidence for the pathway: by sequence model
Member: 3-octaprenyl-4-hydroxybenzoate carboxy-lyase, gene ubiD (CV_4104), UniProt Q7NQN3, EC 4.1.1.98
  a 4-hydroxy-3-(all-trans-polyprenyl)benzoate + H(+) = a 2-(all-trans-polyprenyl)phenol + CO2 [RHEA:41680]
  Cofactors: prenylated FMN, Mn(2+)
  Location: Cell membrane; Peripheral membrane protein
  Evidence for the pathway: by sequence model
Member: Ubiquinone/menaquinone biosynthesis C-methyltransferase UbiE, gene ubiE (CV_0989), UniProt Q7NZD3, EC 2.1.1.163, 2.1.1.201
  a 2-demethylmenaquinol + S-adenosyl-L-methionine = a menaquinol + S-adenosyl-L-homocysteine + H(+) [RHEA:42640]
  a 2-methoxy-6-(all-trans-polyprenyl)benzene-1,4-diol + S-adenosyl-L-methionine = a 5-methoxy-2-methyl-3-(all-trans-polyprenyl)benzene-1,4-diol + S-adenosyl-L-homocysteine + H(+) [RHEA:28286]
  Evidence for the pathway: by sequence model
Member: Ubiquinone biosynthesis O-methyltransferase, gene ubiG (CV_1031), UniProt Q7NZ91, EC 2.1.1.222, 2.1.1.64
  a 3-demethylubiquinol + S-adenosyl-L-methionine = a ubiquinol + S-adenosyl-L-homocysteine + H(+) [RHEA:44380]
  a 3-(all-trans-polyprenyl)benzene-1,2-diol + S-adenosyl-L-methionine = a 2-methoxy-6-(all-trans-polyprenyl)phenol + S-adenosyl-L-homocysteine + H(+) [RHEA:31411]
  Evidence for the pathway: by sequence model
Regulator: Probable protein kinase UbiB, gene ubiB (CV_0991), UniProt Q7NZD1, EC 2.7.-.-
  Location: Cell inner membrane; Single-pass membrane protein
  Function: Is probably a protein kinase regulator of UbiI activity which is involved in aerobic coenzyme Q (ubiquinone) biosynthesis.

Pathway: ubiquinone biosynthesis (cofactor biosynthesis) in Chromobacterium violaceum (strain ATCC 12472 / DSM 30191 / JCM 1249 / CCUG 213 / NBRC 12614 / NCIMB 9131 / NCTC 9757 / MK).
